Pathway figure: Systematical Characterization of the Cotton Di19 Gene Family and the Role of GhDi19-3 and GhDi19-4 as Two Negative Regulators in Response to Salt Stress
Paper: Systematical Characterization of the Cotton Di19 Gene Family and the Role of GhDi19-3 and GhDi19-4 as Two Negative Regulators in Response to Salt Stress. Lanjie Zhao, et al. Antioxidants (Basel). 2022 Nov;11(11):2225. PMC9686973, F8

Caption: A model describing the silenced GhDi19-3 and GhDi19-4 gene regulates cotton tolerance to salt stress. GhDi19-3 and GhDi19-4 were up-regulated under salt stress, and the silencing of GhDi19-3 or GhDi19-4 genes led to a change in up- and down-regulation of calcium signaling and ABA signaling pathway related genes (GhCDPK2-1A, GhCDPK2-1D, GhCDPK2-2A, GhCDPK2-2D, GhCIPK11-A, GhCIPK11-D, GhABI5, GhRD29B-A, and GhRD29B-D), which then resulted in their abilities improving to effectively reduce the ROS damage when cotton plants were subject to salt stress. Taken together, GhDi19-3 and GhDi19-4, as two negative regulatory transcription factors, responded to salt stress by being involved in calcium signaling and ABA signaling pathways.
